Target: OLFM2
Organism: Homo sapiens
Identifier: O95897
Protein name: Noelin-2

Regulation collected from pathway and interaction resources:
Binding partners, no direction known: EIF1 [HPRD, SPIKE; PMID 16169070, 17145710]; FANCF [HPRD, SPIKE; PMID 16169070]; GNB5 [HPRD, SPIKE; PMID 16169070]; NBAS [HPRD, SPIKE; PMID 16169070]; PKM [HPRD, SPIKE; PMID 16169070]; RPS6 [HPRD, SPIKE; PMID 16169070]; SRSF5 [HPRD, SPIKE; PMID 16169070]; ST13 [HPRD, SPIKE; PMID 16169070]

Intercellular roles and location: ecm, intracellular, ligand, secreted